Reaction: butane-1-sulfonate (MNXM730561) [side 1] = butane-1-sulfonate (MNXM730561) [side 2]
Mass and charge balanced. Transport between compartments.
Compounds:
- butane-1-sulfonate (MNXM730561; chebi:61911), C4H9O3S, charge -1, SMILES CCCCS(=O)(=O)[O-]

The same reaction in each source database:
- BiGG: Butanesulfonate [periplasm] = Butanesulfonate [extracellular]
- BiGG: Butanesulfonate [model boundary] = Butanesulfonate [extracellular]
- ModelSEED: butanesulfonate [inside] = butanesulfonate [outside]
- VMH: butanesulfonate [extracellular] => butanesulfonate [periplasm]

Names: Butanesulfonate transport via diffusion (extracellular to periplasm); Butanesulfonate exchange; butanesulfonate transport via diffusion (extracellular to periplasm); BUTSO3tex; butanesulfonate transport via diffusion

Source identifiers: BiGG BUTSO3tex, BiGG EX_butso3_e, ModelSEED rxn08182, VMH BUTSO3tex
MetaNetX MNXR153118
